Organisms with evidence: Panax ginseng, Arabidopsis thaliana, Botryococcus braunii BOT22, Rhodopseudomonas palustris BisB5, Saccharomyces cerevisiae, Homo sapiens, Panax notoginseng, Methylococcus capsulatus, Bombyx mori, Solanum tuberosum, Solanum lycopersicum
Source: MetaCyc
The source copy stores no step order; order and directions below are inferred from shared metabolites.

Reaction steps:
1. 2 (2E,6E)-farnesyl diphosphate => presqualene diphosphate + diphosphate (EC 2.5.1.103)
   enzyme: farnesyl-diphosphate:farnesyl-diphosphate farnesyltransferase [Panax ginseng], encoded by PSS (O48666)
   enzyme: farnesyl-diphosphate:farnesyl-diphosphate farnesyltransferase [Arabidopsis thaliana], encoded by SQS2 (At4g34650), SQS1 (At4g34640); located in endoplasmic reticulum
   enzyme: squalene synthase [Botryococcus braunii], encoded by SS (Q9SDW9)
   enzyme: presqualene diphosphate synthase [Rhodopseudomonas palustris BisB5], encoded by hpnD (Q133E1)
   enzyme: farnesyl-diphosphate:farnesyl-diphosphate farnesyltransferase [Saccharomyces cerevisiae], encoded by ERG9 (YHR190W)
   enzyme: presqualene diphosphate synthase [Botryococcus braunii], encoded by SSL-1 (G0Y286)
   enzyme: farnesyl-diphosphate:farnesyl-diphosphate farnesyltransferase [Homo sapiens], encoded by FDFT1 (P37268); inhibited by zaragozic acid C (competitive); located in endoplasmic reticulum
2. presqualene diphosphate + NAD(P)H + H+ => squalene + NAD(P)+ + diphosphate (EC 2.5.1.21)
   enzyme: presqualene diphosphate:farnesyl-diphosphate farnesyltransferase [Arabidopsis thaliana], encoded by SQS1 (At4g34640), SQS2 (At4g34650); located in endoplasmic reticulum
   enzyme: presqualene diphosphate:farnesyl-diphosphate farnesyltransferase [Panax ginseng], encoded by PSS (O48666)
   enzyme: presqualene diphosphate:farnesyl-diphosphate farnesyltransferase [Saccharomyces cerevisiae], encoded by ERG9 (YHR190W)
   enzyme: presqualene diphosphate:farnesyl-diphosphate farnesyltransferase [Homo sapiens], encoded by FDFT1 (P37268); located in endoplasmic reticulum
3. squalene + oxygen + a reduced [NADPH-hemoprotein reductase] => (3S)-2,3-epoxy-2,3-dihydrosqualene + H2O + an oxidized [NADPH-hemoprotein reductase] (EC 1.14.14.17)
   enzyme: squalene,NADPH:oxygen oxidoreductase (2,3-epoxidizing) [Homo sapiens], encoded by SQLE (Q14534); cofactors: FAD; inhibited by tellurite (noncompetitive), selenite (noncompetitive); located in endoplasmic reticulum
   enzyme: squalene epoxidase [Panax notoginseng], encoded by SE (Q1PID4)
   enzyme: squalene monooxygenase [Methylococcus capsulatus], encoded by MCA2872 (Q603D5)
   enzyme: squalene,NADPH:oxygen oxidoreductase (2,3-epoxidizing) [Saccharomyces cerevisiae], encoded by ERG1 (YGR175C); cofactors: FAD, NADPH; inhibited by terbinafine
   enzyme: squalene monooxygenase [Arabidopsis thaliana], encoded by SQE1 (At1g58440)
   enzyme: squalene,hydrogen-donor:oxygen oxidoreductase (2,3-epoxidizing) [Saccharomyces cerevisiae], encoded by ERG1 (YGR175C); cofactors: FAD, NADPH; inhibited by terbinafine
4. (3S)-2,3-epoxy-2,3-dihydrosqualene => lanosterol (EC 5.4.99.7)
   enzyme: lanosterol synthase [Methylococcus capsulatus], encoded by osc (Q603D4)
   enzyme: lanosterol synthase [Homo sapiens], encoded by LSS (P48449); inhibited by Ro 48-8701; located in endoplasmic reticulum
   enzyme: 2,3-oxidosqualene-lanosterol cyclase [Saccharomyces cerevisiae], encoded by ERG7 (YHR072W)
5. lanosterol + 3 oxygen + 3 reduced [NADPH-hemoprotein reductase] => 4,4-dimethyl-5-α-cholesta-8,14,24-trien-3-β-ol + formate + 3 oxidized [NADPH-hemoprotein reductase] + 4 H2O + H+ (EC 1.14.14.154)
   enzyme: lanosterol 14a-demethylase [Saccharomyces cerevisiae], encoded by ERG11 (YHR007C); inhibited by buthiobate, ketoconazole; located in plasma membrane (sensu Fungi)
   enzyme: lanosterol 14α-demethylase [Homo sapiens], encoded by CYP51A1 (Q16850); inhibited by ketoconazole, miconazole; located in endoplasmic reticulum
6. 4,4-dimethyl-5-α-cholesta-8,14,24-trien-3-β-ol + NADPH + H+ => 14-demethyllanosterol + NADP+ (EC 1.3.1.70)
   enzyme: C-14 sterol reductase [Saccharomyces cerevisiae], encoded by ERG24 (YNL280C); inhibited by fenpropimorph
   enzyme: 4,4-dimethyl-5α-cholesta-8,24-dien-3β-ol:NADP+ Δ14-oxidoreductase [Homo sapiens], encoded by LBR (Q14739); inhibited by 2,6-dimethyl-4-tridecyl-morpholine, cis-fenpropimorph; located in nuclear inner membrane
7. 14-demethyllanosterol + 3 oxygen + 6 ferrocytochrome b5 + 5 H+ => 4α-carboxy-4β-methyl-5α-cholesta-8,24-dien-3β-ol + 6 ferricytochrome b5 + 4 H2O (EC 1.14.18.9)
   enzyme: 4,4-dimethylzymosterol C4α-methyl monooxygenase [Saccharomyces cerevisiae], encoded by ERG25 (YGR060W)
   enzyme: 4,4-dimethylzymosterol C4-methyl monooxygenase [Homo sapiens], encoded by MSMO1 (Q15800); located in endoplasmic reticulum membrane, plasma membrane (sensu Animalia)
8. 4α-carboxy-4β-methyl-5α-cholesta-8,24-dien-3β-ol + NAD(P)+ => 3-dehydro-4-methylzymosterol + NAD(P)H + CO2 (EC 1.1.1.170)
   enzyme: 4α-carboxy-4β-methyl-5α-cholesta-8,24-dien-3β-ol 3-dehydrogenase (decarboxylating) [Homo sapiens], encoded by NSDHL (Q15738)
   enzyme: 4α-carboxy-4β-methyl-5α-cholesta-8,24-dien-3β-ol:NAD(P)+ 3-oxidoreductase (decarboxylating) [Saccharomyces cerevisiae], encoded by ERG26 (YGL001C); located in endoplasmic reticulum lumen
9. H+ + 3-dehydro-4-methylzymosterol + NADPH => 4α-methyl-5α-cholesta-8,24-dien-3β-ol + NADP+ (EC 1.1.1.270)
   enzyme: 4α-methylzymosterol 3-dehydrogenase [Homo sapiens], encoded by HSD17B7 (UNQ2563/PRO6243); located in endoplasmic reticulum membrane
   enzyme: 3-keto-4-methylzymosterol reductase [Saccharomyces cerevisiae], encoded by ERG27 (YLR100W); located in endoplasmic reticulum lumen
   enzyme: 3-dehydro-4-methylzymosterol 3-reductase [Methylococcus capsulatus], encoded by sdmB (MCA1017)
10. 4α-methyl-5α-cholesta-8,24-dien-3β-ol + 3 oxygen + 6 ferrocytochrome b5 + 5 H+ => 4α-carboxy-5α-cholesta-8,24-dien-3β-ol + 6 ferricytochrome b5 + 4 H2O (EC 1.14.18.9)
   enzyme: 4-α-methylzymosterol C4-methyl monooxygenase [Homo sapiens], encoded by MSMO1 (Q15800); located in endoplasmic reticulum membrane, plasma membrane (sensu Animalia)
   enzyme: 4-α-methylzymosterol C4α-methyl monooxygenase [Saccharomyces cerevisiae], encoded by ERG25 (YGR060W)
11. 4α-carboxy-5α-cholesta-8,24-dien-3β-ol + NAD(P)+ => zymosterone + NAD(P)H + CO2 (EC 1.1.1.170)
   enzyme: 4α-carboxy-5α-cholesta-8,24-dien-3β-ol:NAD(P)+ 3-dehydrogenase (decarboxylating) [Homo sapiens], encoded by NSDHL (Q15738)
   enzyme: 4α-carboxy-5α-cholesta-8,24-dien-3β-ol:NAD(P)+ 3-oxidoreductase (decarboxylating) [Saccharomyces cerevisiae], encoded by ERG26 (YGL001C); located in endoplasmic reticulum lumen
12. H+ + zymosterone + NADPH => zymosterol + NADP+ (EC 1.1.1.270)
   enzyme: 5α-cholesta-8,24-dien-3-one reductase [Saccharomyces cerevisiae], encoded by ERG27 (YLR100W); located in endoplasmic reticulum lumen
   enzyme: 5α-cholesta-8,24-dien-3-one reductase [Homo sapiens], encoded by HSD17B7 (UNQ2563/PRO6243); located in endoplasmic reticulum membrane
13. zymosterol <=> 5α-cholesta-7,24-dien-3β-ol (EC 5.3.3.5)
   enzyme: Δ8Δ24-cholestadien-3β-ol Δ7-Δ8-isomerase [Homo sapiens], encoded by EBP (Q15125); inhibited by emopamil (competitive), 2,6-dimethyl-4-tridecyl-morpholine (competitive), 25-azacholesterol (competitive), tamoxifen (competitive)
14. 5α-cholesta-7,24-dien-3β-ol + 2 ferrocytochrome b5 + oxygen + 2 H+ => 7-dehydrodesmosterol + 2 ferricytochrome b5 + 2 H2O (EC 1.14.19.20)
   enzyme: 5α-cholesta-7,24-dien-3β-ol desaturase, gene not recorded (protein Δ7-sterol-C5-desaturase)
   enzyme: 5α-cholest-7,24-dien-3β-ol,NAD(P)H:oxygen 5-oxidoreductase [Homo sapiens], encoded by SC5DL (O75845); located in endoplasmic reticulum membrane
   enzyme: 5alpha-cholest-7,24-dien-3beta-ol,NAD(P)H:oxygen 5-oxidoreductase [Arabidopsis thaliana], encoded by DWF7
15. 7-dehydrodesmosterol + NADPH + H+ => desmosterol + NADP+ (EC 1.3.1.21)
   enzyme: 7-dehydrodesmosterol Δ7 reductase [Arabidopsis thaliana], encoded by DWF5 (At1g50430); located in endoplasmic reticulum
   enzyme: 7-dehydrodesmosterol-reductase [Homo sapiens], encoded by DHCR7 (Q9UBM7); located in endoplasmic reticulum membrane
16. desmosterol + NADPH + H+ => cholesterol + NADP+ (EC 1.3.1.72)
   enzyme: desmosterol reductase [Bombyx mori], encoded by DHCR24 (H9J893); cofactors: FAD; located in endoplasmic reticulum membrane
   enzyme: cholesterol:NADP+ Δ24-oxidoreductase, gene not recorded (protein 24-dehydrocholesterol reductase precursor)
   enzyme: desmosterol side chain reductase [Solanum tuberosum], encoded by SSR2 (A0A0C6G5J6)
   enzyme: desmosterol side chain reductase [Solanum lycopersicum], encoded by SSR2 (A0A0C6G3Q8); located in endoplasmic reticulum membrane
   enzyme: desmosterol reductase [Arabidopsis thaliana], encoded by DWF1 (At3g19820); located in endoplasmic reticulum
   enzyme: cholesterol:NADP+ delta24-oxidoreductase [Homo sapiens], encoded by DHCR24

Genes (35): PSS, SQS2, SS, hpnD, ERG9, SSL-1, FDFT1, SQS1, SQLE, SE, MCA2872, ERG1, SQE1, osc, LSS, ERG7, ERG11, CYP51A1, ERG24, LBR, ERG25, MSMO1, NSDHL, ERG26, HSD17B7, ERG27, sdmB, EBP, SC5DL, DWF7, DWF5, DHCR7, DHCR24, SSR2, DWF1

Pathway name: cholesterol biosynthesis III (via desmosterol)

Identifier: PWY66-4
Pathway class: Sterol Biosynthesis
Sub-pathways: epoxysqualene biosynthesis; zymosterol biosynthesis
Linked pathways: 5α-cholesta-7,24-dien-3β-ol -> cholesterol biosynthesis I; lanosterol -> cholesterol biosynthesis II (via 24,25-dihydrolanosterol); (2E,6E)-farnesyl diphosphate -> trans, trans-farnesyl diphosphate biosynthesis
Expected taxonomic range: Metazoa
